ZNF214 (Homo sapiens): relations recorded in Comparative Toxicogenomics Database
This database curates links between chemicals and genes. Its gene-to-gene pairs are inferred by rule, often only because both genes are linked to the same chemical, so the cited papers may not show a direct effect.

ZNF214 has its expression controlled by NOG [PMID 27188386].
ZNF214 is affected by aldehyde [PMID 25014914]; butanal [PMID 26079696]; cisplatin [PMID 27392435]; dorsomorphin [PMID 27188386]; iron dichloride [PMID 35984750]; lead(0) [PMID 19921347]; melphalan [PMID 22363485]; methylmercury chloride [PMID 28001369]; p-chloromercuribenzoic acid [PMID 26272509, 27188386]; pentanal [PMID 26079696]; phenylmercury acetate [PMID 26272509, 27188386]; propanal [PMID 26079696]; sunitinib [PMID 31533062]; trichostatin A [PMID 24935251, 26272509, 27188386]; valproic acid [PMID 23179753, 26272509, 27188386, 29154799]; vorinostat [PMID 27188386].